Class: transporter

Ligands:
1. compound 16 [PMID: 19097778] (inhibitor, inhibition; pKi 5.5; human; PMID 19097778)

Target: Solute carrier family 28 member 3
Family: SLC28 family
Genes: human SLC28A3; mouse Slc28a3; rat Slc28a3